Ligand: solabegron
Type: synthetic organic

Targets:
1. β1-adrenoceptor [ADRB1] (agonist; pEC50 5.4-6.2; human; PMID 16640337, 37656760)
2. β1-adrenoceptor [ADRB1] (agonist; pKi 6.4; human; PMID 16640337)
3. β1-adrenoceptor [ADRB1] (agonist; pEC50 5.4; human; PMID 16640337)
4. β2-adrenoceptor [ADRB2] (agonist; pEC50 5.9; human; PMID 16640337, 37656760)
5. β2-adrenoceptor [ADRB2] (agonist; pEC50 5.0; human)
6. β3-adrenoceptor [ADRB3] (agonist, selective; pEC50 7.6-8.7; human; PMID 23263450, 37656760, 17626794)